Lycopene biosynthesis in Solanum lycopersicum (Tomato) (Lycopersicon esculentum)

Class: Carotenoid biosynthesis

Member: Prolycopene isomerase, chloroplastic, gene CRTISO, UniProt Q8S4R4, EC 5.2.1.13
  7,7',9,9'-tetra-cis-lycopene = all-trans-lycopene [RHEA:30971] PMID:11884678, PMID:15557094
  Cofactors: NAD(+), NADP(+), FAD
  Location: Plastid, chloroplast membrane; Peripheral membrane protein
  Function: Carotene cis-trans-isomerase that converts 7,9,9'-tri-cis-neurosporene to 9'-cis-neurosporene and 7,9,9',7'-tetra-cis-lycopene (also known as prolycopene) into all-trans-lycopene. Isomerization requires redox-active components, suggesting that isomerization is achieved by a reversible redox reaction acting at specific double bonds. Isomerizes adjacent cis-double bonds at C7 and C9 pairwise into the trans-configuration, but is incapable of isomerizing single cis-double bonds at C9 and C9'.
Member: 15-cis-phytoene desaturase, chloroplastic/chromoplastic, gene PDS, UniProt P28554, EC 1.3.5.5
  2 a plastoquinone + 15-cis-phytoene = 9,9',15-tri-cis-zeta-carotene + 2 a plastoquinol [RHEA:30287] PMID:1594600
  a plastoquinone + 15-cis-phytoene = 15,9'-di-cis-phytofluene + a plastoquinol [RHEA:46152] PMID:1594600
  15,9'-di-cis-phytofluene + a plastoquinone = 9,9',15-tri-cis-zeta-carotene + a plastoquinol [RHEA:46156] PMID:1594600
  Cofactors: FAD
  Location: Plastid, chloroplast. Plastid, chromoplast. Membrane; Peripheral membrane protein
  Function: Converts phytoene into zeta-carotene via the intermediary of phytofluene by the symmetrical introduction of two double bonds at the C-11 and C-11' positions of phytoene with a concomitant isomerization of two neighboring double bonds at the C9 and C9' positions from trans to cis.
Member: Zeta-carotene desaturase, chloroplastic/chromoplastic, gene ZDS, UniProt Q9SE20, EC 1.3.5.6
  9,9'-di-cis-zeta-carotene + 2 a quinone = 7,7',9,9'-tetra-cis-lycopene + 2 a quinol [RHEA:30955]
  Cofactors: NAD(+), NADP(+), FAD
  Location: Plastid, chloroplast. Plastid, chromoplast
